Candidate Homo sapiens genes, from OCR of the figure and alias matching: FADD, BID, APAF1

Caption: a | An example of the extrinsic pathway is depicted, wherein binding of FasL to its cognate death receptor Fas facilitates the recruitment of FADD. FADD then recruits the inactive form of caspase 8, the aggregation and homodimerization of which result in its autocatalysis and/or activation. This step induces the degradative phase of apoptosis through the activation of caspase 3 and caspase 7, which are coordinators of downstream apoptotic cellular processes. FLIP, a catalytically inactive homolog of caspase 8, acts as an endogenous regulator of the Fas pathway at the level of caspase 8 activation. FLIP is recruited by FADD upon Fas activation and can either inhibit or potentiate the binding of FADD and caspase 8, depending on its concentration. b | An alternative pathway of Fas-induced cell death involves crosstalk between the extrinsic and the intrinsic apoptotic pathway. This crosstalk is mediated by the activation of the Bcl2 pro-apoptotic protein BID, which is cleaved by caspase 8 following Fas ligation. c | The intrinsic pathway of apoptosis is regulated by the Bcl2 protein family, which comprise both anti-apoptotic and pro-apoptotic members. The pro-apoptotic family includes multi-Bcl-2 homology (BH) domain proteins and BH3-only domain proteins. One view is that the BH3-only proteins either activate the multi-BH pro-apoptotic proteins or sequester Bcl2 anti-apoptotic proteins to induce apoptosis. Alternatively, Bcl2 pro-apoptotic proteins bind and prevent the BH3-only domain proteins from activating the apoptotic cascade. Nevertheless, once the apoptotic signalling is initiated, BAK and BAX form homodimers and heterodimers at the mitochondrial outer membrane, causing the release of inner mitochondrial proteins such as Cytochrome c. Subsequently, Cytochrome c binds to APAF-1 and caspase 9 forming the apoptosome, which activates caspase 3 and caspase 7.
Paper: The inflammatory role of phagocyte apoptotic pathways in rheumatic diseases. Carla M. Cuda, et al. Nat Rev Rheumatol. ;12(9):543-558. PMC5297631, F1
Pathway figure: Inflammatory role of phagocyte apoptotic pathways in rheumatic diseases
